# CAPN1
Type: protein
Organism: Homo sapiens
Identifier: P07384
Protein name: Calpain-1 catalytic subunit

Targets:
- CAPN1 up-regulates the activity of CDK5/CDK5R1 (complex) by cleavage. PMID 25969760
- CAPN1 up-regulates the activity of CDK5R1 by cleavage. PMID 25969760
- CAPN1 up-regulates the activity of F2R by cleavage at Lys32. PMID 10978167
- CAPN1 up-regulates the activity of GSK3A by cleavage. PMID 25969760
- CAPN1 up-regulates the activity of GSK3B by cleavage. PMID 25969760
- CAPN1 down-regulates the activity of F2R by cleavage at Lys76. PMID 10978167
- CAPN1 down-regulates the activity of F2RL1 by cleavage at Phe59. PMID 10978167
- CAPN1 down-regulates the activity of MAPT by cleavage. PMID 25969760